Caption: Schematic graph showing the signaling pathway involved in hyperdopamine/D2-mediated inhibition of synaptic NMDA receptors. High concentration of DA/activation of D2 receptor activates GSK-3β via its upstream regulator PP2A. GSK-3β in turn phosphorylates β-catenin (Ser33/37/Tyr41), which interacts with NR2B, controls the NR2B gene transcription, and thus affects the protein synthesis of NR2B subunits. Phosphorylation of NR2B-Ser1480 and dynamin play an important role for NR2B endocytosis in the DA-induced inhibition of NMDA current.
Paper: Activation of Glycogen Synthase Kinase-3β Is Required for Hyperdopamine and D2 Receptor-Mediated Inhibition of Synaptic NMDA Receptor Function in the Rat Prefrontal Cortex. Yan-Chun Li, et al. J Neurosci. 2009 Dec 9;29(49):15551-15563. PMC2832219, F9
Pathway figure: Schematic graph showing the signaling pathway involved in hyperdopamine/D2-mediated inhibition of synaptic NMDA receptors
